cerotate (Homo sapiens): relations recorded in Recon X
The pairs below are inferred automatically from reactions and complexes. Any citations are for those, not for the pair itself.

cerotate is produced from adenosine 5'-monophosphate [PMID 15292367]; hexacosanoyl-CoA [PMID 15292367].
cerotate is used to produce adenosine 5'-monophosphate [PMID 15292367]; hexacosanoyl-CoA [PMID 15292367].
cerotate reacts with coenzyme A(4-) [PMID 15292367].